Curated chemical-gene interactions, Comparative Toxicogenomics Database (part 3 of 7)
Organism: Homo sapiens

- the compound inhibits the reaction [[bisphenol A affects the activity of ESR1 protein] promotes the reaction [LIF protein results in increased activity of STAT3 protein]] (PMID 14975756)
- the compound inhibits the reaction [bisphenol A results in decreased expression of ESR1 protein] (PMID 31681507)
- the compound inhibits the reaction [bisphenol A results in increased activity of ESR1 protein] (PMID 16328721, 22403704)
- the compound inhibits the reaction [butylbenzyl phthalate binds to and results in increased activity of ESR1 protein] (PMID 15840436)
- the compound inhibits the reaction [Chlorpyrifos results in increased activity of ESR1 protein] (PMID 32171938)
- the compound inhibits the reaction [Coumestrol results in increased activity of ESR1 protein] (PMID 16328721)
- the compound inhibits the reaction [Dibutyl Phthalate binds to and results in increased activity of ESR1 protein] (PMID 15840436)
- the compound inhibits the reaction [dicyclohexyl phthalate binds to and results in increased activity of ESR1 protein] (PMID 15840436)
- the compound inhibits the reaction [Diethylhexyl Phthalate binds to and results in increased activity of ESR1 protein] (PMID 15840436)
- the compound inhibits the reaction [diisobutyl phthalate binds to and results in increased activity of ESR1 protein] (PMID 15840436)
- the compound inhibits the reaction [di-n-hexyl phthalate binds to and results in increased activity of ESR1 protein] (PMID 15840436)
- the compound inhibits the reaction [di-n-pentyl phthalate binds to and results in increased activity of ESR1 protein] (PMID 15840436)
- the compound inhibits the reaction [Dithiothreitol results in increased activity of ESR1 protein] (PMID 22403704)
- the compound inhibits the reaction [[Endosulfan affects the activity of ESR1 protein] promotes the reaction [LIF protein results in increased activity of STAT3 protein]] (PMID 14975756)
- the compound inhibits the reaction [ESR1 protein binds to ILK protein] (PMID 23665804)
- the compound inhibits the reaction [ESR1 protein binds to MGMT protein] (PMID 23665804)
- the compound inhibits the reaction [ESR1 protein binds to NCOA1 protein] (PMID 23665804)
- the compound inhibits the reaction [ESR1 protein binds to NCOA2 protein] (PMID 23665804)
- the compound inhibits the reaction [ESR1 protein binds to NCOA6 protein] (PMID 23665804)
- the compound inhibits the reaction [ESR1 protein binds to NCOR1 protein] (PMID 23665804)
- the compound inhibits the reaction [[ESR1 protein binds to NCOR1 protein] which binds to TFF1 promoter] (PMID 17157789)
- the compound inhibits the reaction [ESR1 protein binds to NCOR2 protein] (PMID 23665804)
- the compound inhibits the reaction [ESR1 protein binds to NELFB protein] (PMID 23665804)
- the compound inhibits the reaction [ESR1 protein binds to NFKBIB protein] (PMID 23665804)
- the compound inhibits the reaction [ESR1 protein binds to NR0B1 protein] (PMID 23665804)
- the compound inhibits the reaction [ESR1 protein binds to NR0B2 protein] (PMID 23665804)
- the compound inhibits the reaction [ESR1 protein binds to NRIP1 protein] (PMID 23665804)
- the compound inhibits the reaction [ESR1 protein binds to PELP1 protein] (PMID 23665804)
- the compound inhibits the reaction [ESR1 protein binds to PRAME protein] (PMID 23665804)
- the compound inhibits the reaction [ESR1 protein binds to TRRAP protein] (PMID 23665804)
- the compound inhibits the reaction [ESR1 protein binds to TXNRD1 protein] (PMID 23665804)
- the compound inhibits the reaction [Estradiol binds to and results in increased activity of ESR1 protein] (PMID 12676605, 29162470)
- the compound inhibits the reaction [Estradiol binds to ESR1 protein] (PMID 12127041)
- the compound inhibits the reaction [Estradiol promotes the reaction [ESR1 protein binds to ESR1 protein]] (PMID 15713566)
- the compound inhibits the reaction [Estradiol promotes the reaction [[ESR1 protein binds to FOXM1 promoter] which results in increased expression of FOXM1 mRNA]] (PMID 20208560)
- the compound inhibits the reaction [Estradiol results in decreased expression of ESR1 mRNA] (PMID 19942988)
- the compound inhibits the reaction [Estradiol results in increased activity of ESR1 protein] (PMID 16328721, 17716812, 19672399)
- the compound inhibits the reaction [Estradiol results in increased expression of ESR1 mRNA] (PMID 12377985)
- the compound inhibits the reaction [Estradiol results in increased expression of ESR1 protein] (PMID 27163517, 38133387)
- the compound inhibits the reaction [Estrogens results in increased activity of ESR1 protein] (PMID 35077665)
- the compound inhibits the reaction [MEN1 protein binds to ESR1 protein] (PMID 19847644)
- the compound inhibits the reaction [[Methoxychlor affects the activity of ESR1 protein] promotes the reaction [LIF protein results in increased activity of STAT3 protein]] (PMID 14975756)
- the compound inhibits the reaction [N-(2,3-dichloro-4-hydroxyphenyl)-1-methylcyclohexanecarboxamide results in increased activity of ESR1 protein] (PMID 26812056)
- the compound inhibits the reaction [O,O-diethyl O-3,5,6-trichloro-2-pyridyl phosphate results in increased activity of ESR1 protein] (PMID 32171938)
- the compound inhibits the reaction [phthalic acid metabolite binds to and results in increased activity of ESR1 protein] (PMID 15840436)
- the compound inhibits the reaction [Tetradecanoylphorbol Acetate results in increased expression of ESR1 mRNA] (PMID 20559769)
- the compound inhibits the reaction [Triiodothyronine results in decreased expression of ESR1 mRNA] (PMID 19942988)
- the compound promotes the reaction [bisphenol A results in increased activity of ESR1 protein mutant form] (PMID 16328721)
- the compound promotes the reaction [Coumestrol results in increased activity of ESR1 protein mutant form] (PMID 16328721)
- the compound promotes the reaction [ESR1 protein binds to ESR1 protein] (PMID 20061804, 36513145)
- the compound promotes the reaction [ESR1 protein binds to ESR2 protein] (PMID 20061804)
- the compound promotes the reaction [ESR1 protein binds to FOXL2 protein] (PMID 19797124)
- the compound promotes the reaction [ESR1 protein binds to JUN protein binds to MAPK12 protein] (PMID 22399296)
- the compound promotes the reaction [ESR1 protein binds to KLRC3 gene] (PMID 17395694)
- the compound promotes the reaction [ESR1 protein binds to MMP1 promoter] (PMID 17157789)
- the compound promotes the reaction [ESR1 protein binds to MYC promoter] (PMID 17157789)
- the compound promotes the reaction [ESR1 protein binds to NCOA3 protein] (PMID 17157789)
- the compound promotes the reaction [[ESR1 protein binds to NCOA3 protein] which binds to TFF1 promoter] (PMID 17157789)
- the compound promotes the reaction [ESR1 protein binds to NCOR2 protein] (PMID 18997820)
- the compound promotes the reaction [ESR1 protein binds to PGR promoter] (PMID 20406620)
- the compound promotes the reaction [ESR1 protein binds to PHB2 protein] (PMID 18997820)
- the compound promotes the reaction [ESR1 protein binds to TFF1 promoter] (PMID 17157789, 19858209, 20406620)
- the compound promotes the reaction [ESR1 protein modified form binds to JUN protein binds to MAPK12 protein] (PMID 22399296)
- the compound promotes the reaction [Estradiol results in increased activity of ESR1 protein mutant form] (PMID 16328721)
- the compound promotes the reaction [MAPK12 protein binds to ESR1 protein] (PMID 22399296)
- the compound promotes the reaction [MAPK12 protein binds to ESR1 protein modified form] (PMID 22399296)
- the compound promotes the reaction [Quercetin results in decreased expression of ESR1 mRNA] (PMID 32530119)
- the compound promotes the reaction [SP1 protein binds to ESR1 protein] (PMID 20215421)
- [the compound results in increased activity of ESR1 protein] which results in increased expression of PTGS2 mRNA (PMID 19797124)
- the compound results in increased phosphorylation of and results in increased localization of ESR1 protein (PMID 17157789)
- TP53 protein inhibits the reaction [the compound results in increased expression of ESR1 protein] (PMID 20549698)
- ESR2 protein affects the reaction [the compound results in decreased expression of F13A1 mRNA] (PMID 14699072)
- ESR2 protein affects the reaction [the compound results in decreased expression of IVL mRNA] (PMID 14699072)
- ESR2 protein affects the reaction [the compound results in decreased expression of KLRC3 mRNA] (PMID 14699072)
- ESR2 protein affects the reaction [the compound results in decreased expression of MAFF mRNA] (PMID 14699072)
- ESR2 protein affects the reaction [the compound results in decreased expression of PTPRH mRNA] (PMID 14699072)
- ESR2 protein affects the reaction [the compound results in increased expression of NNMT mRNA] (PMID 14699072)
- ESR2 protein affects the reaction [the compound results in increased expression of PTPRO mRNA] (PMID 19095770)
- ESR2 protein affects the susceptibility to the compound (PMID 19434490)
- ESR2 protein results in decreased susceptibility to the compound (PMID 16010412)
- ESR2 protein results in increased susceptibility to the compound (PMID 15821116, 17638070)
- Plant Extracts promotes the reaction [the compound inhibits the reaction [Tetradecanoylphorbol Acetate results in increased expression of ESR2 mRNA]] (PMID 20559769)
- the compound binds to and results in decreased activity of ESR2 protein (PMID 25752796, 33049310)
- the compound binds to and results in increased activity of ESR2 protein (PMID 19059307)
- [the compound co-treated with ESR2 protein] results in decreased expression of EVI2A mRNA (PMID 19059307)
- [the compound co-treated with ESR2 protein] results in decreased expression of FADD mRNA (PMID 19059307)
- [the compound co-treated with ESR2 protein] results in decreased expression of FGD6 mRNA (PMID 19059307)
- [the compound co-treated with ESR2 protein] results in decreased expression of FGFR2 mRNA (PMID 19059307)
- [the compound co-treated with ESR2 protein] results in decreased expression of FHL2 mRNA (PMID 19059307)
- [the compound co-treated with ESR2 protein] results in decreased expression of FLNB mRNA (PMID 19059307)
- [the compound co-treated with ESR2 protein] results in decreased expression of FOSL2 mRNA (PMID 19059307)
- [the compound co-treated with ESR2 protein] results in decreased expression of FOXO1 mRNA (PMID 19059307)
- [the compound co-treated with ESR2 protein] results in decreased expression of FST mRNA (PMID 19059307)
- [the compound co-treated with ESR2 protein] results in decreased expression of GPRC5C mRNA (PMID 19059307)
- [the compound co-treated with ESR2 protein] results in decreased expression of HEG1 mRNA (PMID 19059307)
- [the compound co-treated with ESR2 protein] results in decreased expression of HK1 mRNA (PMID 19059307)
- [the compound co-treated with ESR2 protein] results in decreased expression of HMOX1 mRNA (PMID 19059307)
- [the compound co-treated with ESR2 protein] results in decreased expression of HPCAL1 mRNA (PMID 19059307)
- [the compound co-treated with ESR2 protein] results in decreased expression of HSPB8 mRNA (PMID 19059307)
- [the compound co-treated with ESR2 protein] results in decreased expression of HTR3A mRNA (PMID 19059307)
- [the compound co-treated with ESR2 protein] results in decreased expression of INPP5A mRNA (PMID 19059307)
- [the compound co-treated with ESR2 protein] results in decreased expression of IVL mRNA (PMID 19059307)
- [the compound co-treated with ESR2 protein] results in decreased expression of KAZN mRNA (PMID 19059307)
- [the compound co-treated with ESR2 protein] results in decreased expression of KCTD12 mRNA (PMID 19059307)
- [the compound co-treated with ESR2 protein] results in decreased expression of KIF3C mRNA (PMID 19059307)
- [the compound co-treated with ESR2 protein] results in decreased expression of KLRC3 mRNA (PMID 19059307)
- [the compound co-treated with ESR2 protein] results in decreased expression of KLRK1 mRNA (PMID 19059307)
- [the compound co-treated with ESR2 protein] results in decreased expression of LBH mRNA (PMID 19059307)
- [the compound co-treated with ESR2 protein] results in decreased expression of LMNB2 mRNA (PMID 19059307)
- [the compound co-treated with ESR2 protein] results in decreased expression of LRIG1 mRNA (PMID 19059307)
- [the compound co-treated with ESR2 protein] results in decreased expression of LRRC20 mRNA (PMID 19059307)
- [the compound co-treated with ESR2 protein] results in decreased expression of LYSMD4 mRNA (PMID 19059307)
- [the compound co-treated with ESR2 protein] results in decreased expression of MAFF mRNA (PMID 19059307)
- [the compound co-treated with ESR2 protein] results in decreased expression of MAGEA8 mRNA (PMID 19059307)
- [the compound co-treated with ESR2 protein] results in decreased expression of MAP3K5 mRNA (PMID 19059307)
- [the compound co-treated with ESR2 protein] results in decreased expression of MAP3K8 mRNA (PMID 19059307)
- [the compound co-treated with ESR2 protein] results in decreased expression of MAPKAPK2 mRNA (PMID 19059307)
- [the compound co-treated with ESR2 protein] results in decreased expression of MBNL2 mRNA (PMID 19059307)
- [the compound co-treated with ESR2 protein] results in decreased expression of MDFIC mRNA (PMID 19059307)
- [the compound co-treated with ESR2 protein] results in decreased expression of MEF2A mRNA (PMID 19059307)
- [the compound co-treated with ESR2 protein] results in decreased expression of MMP12 mRNA (PMID 19059307)
- [the compound co-treated with ESR2 protein] results in decreased expression of MN1 mRNA (PMID 19059307)
- [the compound co-treated with ESR2 protein] results in decreased expression of MPPED2 mRNA (PMID 19059307)
- [the compound co-treated with ESR2 protein] results in decreased expression of MYT1L mRNA (PMID 19059307)
- [the compound co-treated with ESR2 protein] results in decreased expression of NAV2 mRNA (PMID 19059307)
- [the compound co-treated with ESR2 protein] results in decreased expression of NCF2 mRNA (PMID 19059307)
- [the compound co-treated with ESR2 protein] results in decreased expression of NCOA1 mRNA (PMID 19059307)
- [the compound co-treated with ESR2 protein] results in decreased expression of NCOA4 mRNA (PMID 19059307)
- [the compound co-treated with ESR2 protein] results in decreased expression of NDRG4 mRNA (PMID 19059307)
- [the compound co-treated with ESR2 protein] results in decreased expression of NFATC1 mRNA (PMID 19059307)
- [the compound co-treated with ESR2 protein] results in decreased expression of NFIL3 mRNA (PMID 19059307)
- [the compound co-treated with ESR2 protein] results in decreased expression of NFKBIA mRNA (PMID 19059307)
- [the compound co-treated with ESR2 protein] results in decreased expression of NINJ1 mRNA (PMID 19059307)
- [the compound co-treated with ESR2 protein] results in decreased expression of NPR2 mRNA (PMID 19059307)
- [the compound co-treated with ESR2 protein] results in decreased expression of NR1D1 mRNA (PMID 19059307)
- [the compound co-treated with ESR2 protein] results in decreased expression of NR2F6 mRNA (PMID 19059307)
- [the compound co-treated with ESR2 protein] results in decreased expression of NUAK1 mRNA (PMID 19059307)
- [the compound co-treated with ESR2 protein] results in decreased expression of OSBPL3 mRNA (PMID 19059307)
- [the compound co-treated with ESR2 protein] results in decreased expression of OTUB2 mRNA (PMID 19059307)
- [the compound co-treated with ESR2 protein] results in decreased expression of PCTP mRNA (PMID 19059307)
- [the compound co-treated with ESR2 protein] results in decreased expression of PDLIM3 mRNA (PMID 19059307)
- [the compound co-treated with ESR2 protein] results in decreased expression of PHC2 mRNA (PMID 19059307)
- [the compound co-treated with ESR2 protein] results in decreased expression of PHF11 mRNA (PMID 19059307)
- [the compound co-treated with ESR2 protein] results in decreased expression of PITPNC1 mRNA (PMID 19059307)
- [the compound co-treated with ESR2 protein] results in decreased expression of PRKCZ mRNA (PMID 19059307)
- [the compound co-treated with ESR2 protein] results in decreased expression of PTGER3 mRNA (PMID 19059307)
- [the compound co-treated with ESR2 protein] results in decreased expression of PTGES mRNA (PMID 19059307)
- [the compound co-treated with ESR2 protein] results in decreased expression of RCOR3 mRNA (PMID 19059307)
- [the compound co-treated with ESR2 protein] results in decreased expression of RET mRNA (PMID 19059307)
- [the compound co-treated with ESR2 protein] results in decreased expression of RETREG1 mRNA (PMID 19059307)
- [the compound co-treated with ESR2 protein] results in decreased expression of RFTN1 mRNA (PMID 19059307)
- [the compound co-treated with ESR2 protein] results in decreased expression of RGL1 mRNA (PMID 19059307)
- [the compound co-treated with ESR2 protein] results in decreased expression of RHOF mRNA (PMID 19059307)
- [the compound co-treated with ESR2 protein] results in decreased expression of RPS6KA2 mRNA (PMID 19059307)
- [the compound co-treated with ESR2 protein] results in decreased expression of SALL1 mRNA (PMID 19059307)
- [the compound co-treated with ESR2 protein] results in decreased expression of SCNN1A mRNA (PMID 19059307)
- [the compound co-treated with ESR2 protein] results in decreased expression of SEMA3F mRNA (PMID 19059307)
- [the compound co-treated with ESR2 protein] results in decreased expression of SERPINB6 mRNA (PMID 19059307)
- [the compound co-treated with ESR2 protein] results in decreased expression of SLC18A3 mRNA (PMID 19059307)
- [the compound co-treated with ESR2 protein] results in decreased expression of SREBF1 mRNA (PMID 19059307)
- [the compound co-treated with ESR2 protein] results in decreased expression of SSH1 mRNA (PMID 19059307)
- [the compound co-treated with ESR2 protein] results in decreased expression of ST3GAL1 mRNA (PMID 19059307)
- [the compound co-treated with ESR2 protein] results in decreased expression of STK24 mRNA (PMID 19059307)
- [the compound co-treated with ESR2 protein] results in decreased expression of SYBU mRNA (PMID 19059307)
- [the compound co-treated with ESR2 protein] results in decreased expression of SYNJ2 mRNA (PMID 19059307)
- [the compound co-treated with ESR2 protein] results in decreased expression of SYNPO mRNA (PMID 19059307)
- [the compound co-treated with ESR2 protein] results in decreased expression of TACC1 mRNA (PMID 19059307)
- [the compound co-treated with ESR2 protein] results in decreased expression of TACC2 mRNA (PMID 19059307)
- [the compound co-treated with ESR2 protein] results in decreased expression of TBXA2R mRNA (PMID 19059307)
- [the compound co-treated with ESR2 protein] results in decreased expression of TGFA mRNA (PMID 19059307)
- [the compound co-treated with ESR2 protein] results in decreased expression of TMOD1 mRNA (PMID 19059307)
- [the compound co-treated with ESR2 protein] results in decreased expression of TNS3 mRNA (PMID 19059307)
- [the compound co-treated with ESR2 protein] results in decreased expression of TOB1 mRNA (PMID 19059307)
- [the compound co-treated with ESR2 protein] results in decreased expression of TRAF3IP2 mRNA (PMID 19059307)
- [the compound co-treated with ESR2 protein] results in decreased expression of UPF1 mRNA (PMID 19059307)
- [the compound co-treated with ESR2 protein] results in decreased expression of WNT5A mRNA (PMID 19059307)
- [the compound co-treated with ESR2 protein] results in decreased expression of ZCCHC24 mRNA (PMID 19059307)
- [the compound co-treated with ESR2 protein] results in decreased expression of ZMIZ1 mRNA (PMID 19059307)
- [the compound co-treated with ESR2 protein] results in decreased expression of ZNF395 mRNA (PMID 19059307)
- [the compound co-treated with ESR2 protein] results in increased expression of FUT9 mRNA (PMID 19059307)
- [the compound co-treated with ESR2 protein] results in increased expression of GAD1 mRNA (PMID 19059307)
- [the compound co-treated with ESR2 protein] results in increased expression of GRB10 mRNA (PMID 19059307)
- [the compound co-treated with ESR2 protein] results in increased expression of GYG1 mRNA (PMID 19059307)
- [the compound co-treated with ESR2 protein] results in increased expression of HBEGF mRNA (PMID 19059307)
- [the compound co-treated with ESR2 protein] results in increased expression of ID4 mRNA (PMID 19059307)
- [the compound co-treated with ESR2 protein] results in increased expression of IFNGR2 mRNA (PMID 19059307)
- [the compound co-treated with ESR2 protein] results in increased expression of INHBA mRNA (PMID 19059307)
- [the compound co-treated with ESR2 protein] results in increased expression of JAG1 mRNA (PMID 19059307)
- [the compound co-treated with ESR2 protein] results in increased expression of KRT17 mRNA (PMID 19059307)
- [the compound co-treated with ESR2 protein] results in increased expression of KRT34 mRNA (PMID 19059307)
- [the compound co-treated with ESR2 protein] results in increased expression of LDLRAD4 mRNA (PMID 19059307)
- [the compound co-treated with ESR2 protein] results in increased expression of LMCD1 mRNA (PMID 19059307)
- [the compound co-treated with ESR2 protein] results in increased expression of MAP2K3 mRNA (PMID 19059307)
- [the compound co-treated with ESR2 protein] results in increased expression of NAB1 mRNA (PMID 19059307)
- [the compound co-treated with ESR2 protein] results in increased expression of NFKBIE mRNA (PMID 19059307)
- [the compound co-treated with ESR2 protein] results in increased expression of NR3C1 mRNA (PMID 19059307)
- [the compound co-treated with ESR2 protein] results in increased expression of NR4A3 mRNA (PMID 19059307)
- [the compound co-treated with ESR2 protein] results in increased expression of OCLN mRNA (PMID 19059307)
- [the compound co-treated with ESR2 protein] results in increased expression of PCDH7 mRNA (PMID 19059307)
- [the compound co-treated with ESR2 protein] results in increased expression of PDP1 mRNA (PMID 19059307)
- [the compound co-treated with ESR2 protein] results in increased expression of PTGS2 mRNA (PMID 19059307, 19347870)
- [the compound co-treated with ESR2 protein] results in increased expression of PTP4A3 mRNA (PMID 19059307)
- [the compound co-treated with ESR2 protein] results in increased expression of PTX3 mRNA (PMID 19059307)
- [the compound co-treated with ESR2 protein] results in increased expression of RASGRP1 mRNA (PMID 19059307)
- [the compound co-treated with ESR2 protein] results in increased expression of RCAN2 mRNA (PMID 19059307)
- [the compound co-treated with ESR2 protein] results in increased expression of RFK mRNA (PMID 19059307)
- [the compound co-treated with ESR2 protein] results in increased expression of RGS4 mRNA (PMID 19059307)
- [the compound co-treated with ESR2 protein] results in increased expression of RRAD mRNA (PMID 19059307)
- [the compound co-treated with ESR2 protein] results in increased expression of SERPINE1 mRNA (PMID 19059307)
- [the compound co-treated with ESR2 protein] results in increased expression of SLCO4C1 mRNA (PMID 19059307)
- [the compound co-treated with ESR2 protein] results in increased expression of SOD2 mRNA (PMID 19059307)
- [the compound co-treated with ESR2 protein] results in increased expression of TCIM mRNA (PMID 19059307)
- [the compound co-treated with ESR2 protein] results in increased expression of TGFB2 mRNA (PMID 19059307)
- [the compound co-treated with ESR2 protein] results in increased expression of TGFBI mRNA (PMID 19059307)
- [the compound co-treated with ESR2 protein] results in increased expression of TMEM158 mRNA (PMID 19059307)
- [the compound co-treated with ESR2 protein] results in increased expression of TNC mRNA (PMID 19059307)
- [the compound co-treated with ESR2 protein] results in increased expression of TNFRSF11B mRNA (PMID 19059307)
- [the compound co-treated with ESR2 protein] results in increased expression of TNFRSF21 mRNA (PMID 19059307)
- [the compound co-treated with ESR2 protein] results in increased expression of TNIK mRNA (PMID 19059307)
- [the compound co-treated with ESR2 protein] results in increased expression of TRAF5 mRNA (PMID 19059307)
- [the compound co-treated with ESR2 protein] results in increased expression of TRIB1 mRNA (PMID 19059307)
- [the compound co-treated with ESR2 protein] results in increased expression of TRIM36 mRNA (PMID 19059307)
- [the compound co-treated with naringenin] results in increased expression of ESR2 mRNA (PMID 30153467)
- [the compound co-treated with naringenin] results in increased expression of ESR2 protein (PMID 30153467)
- the compound inhibits the reaction [3,3'-diindolylmethane results in increased expression of ESR2 mRNA] (PMID 20160136)
- the compound inhibits the reaction [Estradiol results in increased activity of ESR2 protein] (PMID 19672399, 26778350, 30582956)
- the compound inhibits the reaction [Estradiol results in increased expression of ESR2 mRNA] (PMID 12377985)
- the compound inhibits the reaction [Tetradecanoylphorbol Acetate results in increased expression of ESR2 mRNA] (PMID 20559769)
- the compound promotes the reaction [ESR2 protein binds to ESR2 protein] (PMID 36513145)
- the compound promotes the reaction [ESR2 protein binds to [[FOS protein binds to JUN protein] which binds to PTPRO promoter]] (PMID 19095770)
- the compound promotes the reaction [Quercetin results in decreased expression of ESR2 mRNA] (PMID 32530119)
- 2-(2-amino-3-methoxyphenyl)-4H-1-benzopyran-4-one inhibits the reaction [the compound results in increased expression of ESRRA mRNA] (PMID 20211987)
- AG 1879 inhibits the reaction [the compound results in increased expression of ESRRA mRNA] (PMID 20211987)
- bisphenol A inhibits the reaction [the compound results in increased expression of ESRRA mRNA] (PMID 30467747)
- GPER1 protein promotes the reaction [the compound results in increased expression of ESRRA mRNA] (PMID 20211987)
- Pertussis Toxin inhibits the reaction [the compound results in increased expression of ESRRA mRNA] (PMID 20211987)
- the compound promotes the reaction [SP1 protein binds to ESRRA promoter] (PMID 20211987)
- the compound promotes the reaction [SP3 protein binds to ESRRA promoter] (PMID 20211987)
- bisphenol A inhibits the reaction [the compound results in decreased expression of ESRRG mRNA] (PMID 30467747)
- the compound binds to and affects the activity of ESRRG protein (PMID 16889744)
- the compound inhibits the reaction [PPARGC1A protein binds to ESRRG protein] (PMID 16889744)
- the compound inhibits the reaction [[Tetradecanoylphorbol Acetate co-treated with Ionomycin co-treated with Estradiol] results in decreased expression of FASLG mRNA] (PMID 20529085)
- [the compound results in increased expression of TGFB1 protein] which results in increased expression of FASLG mRNA (PMID 20145137)
- FGF2 protein results in decreased susceptibility to the compound (PMID 20179196)
- FGF7 results in decreased susceptibility to the compound (PMID 18575591)
- FGFR2 inhibits the reaction [FGF7 results in decreased susceptibility to the compound] (PMID 18575591)
- FGFR1 protein results in decreased susceptibility to the compound (PMID 20179196)
- FKBPL protein results in increased susceptibility to the compound (PMID 20103631)
- the compound promotes the reaction [FOS protein binds to MMP1 promoter] (PMID 17157789)
- FOXM1 protein results in decreased susceptibility to the compound (PMID 20208560)
- the compound promotes the reaction [HDAC1 protein binds to FOXM1 promoter] (PMID 20208560)
- the compound promotes the reaction [HDAC2 protein binds to FOXM1 promoter] (PMID 20208560)
- GPER1 protein affects the reaction [the compound affects the localization of FOXO3 protein] (PMID 26470790)
- TGFB1 protein promotes the reaction [the compound results in increased expression of FOXP3 mRNA] (PMID 20145137)
- TP53 protein promotes the reaction [the compound results in increased expression of GADD45A mRNA] (PMID 20549698)
- Fulvestrant inhibits the reaction [the compound results in increased expression of GAS6 mRNA] (PMID 19429434)
- GDF15 protein results in decreased susceptibility to the compound (PMID 22615612)
- the compound inhibits the reaction [Estradiol results in increased expression of GEM mRNA] (PMID 24758408)
- the compound inhibits the reaction [Estradiol results in increased expression of GFRA2 mRNA] (PMID 24758408)
- [Tretinoin co-treated with the compound] results in decreased expression of GLUD1 protein (PMID 17098229)

Compound: Tamoxifen (MeSH D013629)
